Organism: Bos taurus
Type: enzyme
General function: Involved in protein dimerization activity
Specific function: Transcription factor that may act during endoplasmic reticulum stress by activating unfolded protein response target genes. Activated in response to cAMP stimulation. In vitro, binds the cAMP response element (CRE). Activates transcription through box-B element and CRE. Seems to function synergistically with ATF6. In acute inflammatory response, may activate expression of acute phase response (APR) genes. May be involved in growth suppression (By similarity).

Associated metabolites
Cyclic AMP

Protein: Cyclic AMP-responsive element-binding protein 3-like protein 3 (gene CREB3L3, UniProt Q3SYZ3, BMDBP01986)